Flacc1 (MGI:MGI:1918359)
GO-CAM causal activity model. Organism: Mus musculus.

Annotated activities:
- Flacc1 has no recorded molecular function [no data found: GO_REF:0000015]
- Flacc1 has no recorded biological process [no data found: GO_REF:0000015]
Other statements:
- Flacc1 (located in cytoplasm (part of testis)) [direct assay: PMID 17662146]
- Flacc1 (located in cytoplasm) [direct assay: PMID 21402173]
- Flacc1 (located in outer dense fiber (part of sperm)) [direct assay: PMID 21402173]
- Flacc1 (located in sperm fibrous sheath (part of sperm)) [direct assay: PMID 21402173]
- Flacc1 (located in sperm flagellum (part of sperm)) [direct assay: PMID 21402173]